Reaction: H2O + alpha-D-Glucose 1,6-bisphosphate <-> alpha-D-Glucose 6-phosphate + Phosphate (SABIO-RK)

Homo sapiens: phosphoglucomutase (EC 5.4.2.2), PGM3 (O95394). Source: A kinetic study of the isozymes determined by the three human phosphoglucomutase loci PGM1, PGM2, and PGM3 (PMID 4829444).
  alpha-D-Glucose 1,6-bisphosphate + H2O => alpha-D-Glucose 6-phosphate + Phosphate; tissue erythrocyte; pH 7.6, 37 °C; Km(alpha-D-Glucose 1,6-bisphosphate) 0.0014 M
Homo sapiens: phosphoglucomutase (EC 5.4.2.2), PGM1 (P36871). Source: A kinetic study of the isozymes determined by the three human phosphoglucomutase loci PGM1, PGM2, and PGM3 (PMID 4829444).
  alpha-D-Glucose 1,6-bisphosphate + H2O => alpha-D-Glucose 6-phosphate + Phosphate; tissue erythrocyte; pH 7.6, 37 °C; Km(alpha-D-Glucose 1,6-bisphosphate) 0.00084 M
Homo sapiens: phosphoglucomutase (EC 5.4.2.2), PGM2 (Q96G03). Source: A kinetic study of the isozymes determined by the three human phosphoglucomutase loci PGM1, PGM2, and PGM3 (PMID 4829444).
  H2O + alpha-D-Glucose 1,6-bisphosphate => alpha-D-Glucose 6-phosphate + Phosphate; tissue erythrocyte; pH 7.6, 37 °C; Km(alpha-D-Glucose 1,6-bisphosphate) 0.0026 M